Peptidoglycan biosynthesis in Nitratidesulfovibrio vulgaris (strain DP4) (Desulfovibrio vulgaris)

Class: Cell wall biogenesis

Member: D-alanine--D-alanine ligase, gene ddl (Dvul_2649), UniProt A1VGU5, EC 6.3.2.4
  2 D-alanine + ATP = D-alanyl-D-alanine + ADP + phosphate + H(+) [RHEA:11224]
  Cofactors: Mg(2+), Mn(2+)
  Location: Cytoplasm
  Function: Cell wall formation.
  Evidence for the pathway: by sequence model
Member: Phospho-N-acetylmuramoyl-pentapeptide-transferase, gene mraY (Dvul_0738), UniProt A1VBE5, EC 2.7.8.13
  UDP-N-acetyl-alpha-D-muramoyl-L-alanyl-gamma-D-glutamyl-meso-2,6-diaminopimeloyl-D-alanyl-D-alanine + di-trans,octa-cis-undecaprenyl phosphate = di-trans,octa-cis-undecaprenyl diphospho-N-acetyl-alpha-D-muramoyl-L-alanyl-D-glutamyl-meso-2,6-diaminopimeloyl-D-alanyl-D-alanine + UMP [RHEA:28386]
  Cofactors: Mg(2+)
  Location: Cell inner membrane; Multi-pass membrane protein
  Evidence for the pathway: by sequence model
Member: UDP-N-acetylglucosamine 1-carboxyvinyltransferase, gene murA (Dvul_0131), UniProt A1V9N9, EC 2.5.1.7
  phosphoenolpyruvate + UDP-N-acetyl-alpha-D-glucosamine = UDP-N-acetyl-3-O-(1-carboxyvinyl)-alpha-D-glucosamine + phosphate [RHEA:18681]
  Location: Cytoplasm
  Function: Cell wall formation. Adds enolpyruvyl to UDP-N-acetylglucosamine.
  Evidence for the pathway: by sequence model
Member: UDP-N-acetylmuramate--L-alanine ligase, gene murC (Dvul_0742), UniProt A1VBE9, EC 6.3.2.8
  UDP-N-acetyl-alpha-D-muramate + L-alanine + ATP = UDP-N-acetyl-alpha-D-muramoyl-L-alanine + ADP + phosphate + H(+) [RHEA:23372]
  Location: Cytoplasm
  Function: Cell wall formation.
  Evidence for the pathway: by sequence model
Member: UDP-N-acetylmuramoylalanine--D-glutamate ligase, gene murD (Dvul_0739), UniProt A1VBE6, EC 6.3.2.9
  UDP-N-acetyl-alpha-D-muramoyl-L-alanine + D-glutamate + ATP = UDP-N-acetyl-alpha-D-muramoyl-L-alanyl-D-glutamate + ADP + phosphate + H(+) [RHEA:16429]
  Location: Cytoplasm
  Evidence for the pathway: by sequence model
Member: UDP-N-acetylglucosamine--N-acetylmuramyl-(pentapeptide) pyrophosphoryl-undecaprenol N-acetylglucosamine transferase, gene murG (Dvul_0741), UniProt A1VBE8, EC 2.4.1.227
  di-trans,octa-cis-undecaprenyl diphospho-N-acetyl-alpha-D-muramoyl-L-alanyl-D-glutamyl-meso-2,6-diaminopimeloyl-D-alanyl-D-alanine + UDP-N-acetyl-alpha-D-glucosamine = di-trans,octa-cis-undecaprenyl diphospho-[N-acetyl-alpha-D-glucosaminyl-(1->4)]-N-acetyl-alpha-D-muramoyl-L-alanyl-D-glutamyl-meso-2,6-diaminopimeloyl-D-alanyl-D-alanine + UDP + H(+) [RHEA:31227]
  Location: Cell inner membrane; Peripheral membrane protein; Cytoplasmic side
  Function: Cell wall formation. Catalyzes the transfer of a GlcNAc subunit on undecaprenyl-pyrophosphoryl-MurNAc-pentapeptide (lipid intermediate I) to form undecaprenyl-pyrophosphoryl-MurNAc-(pentapeptide)GlcNAc (lipid intermediate II).
  Evidence for the pathway: by sequence model
